Organism: Escherichia coli K-12 MG1655
Location: Cell inner membrane; Multi-pass membrane protein
General function: Involved in lipid transporter activity
Specific function: Catalyzes the facilitated diffusion of 2-acyl-glycero-3- phosphoethanolamine (2-acyl-GPE) into the cell

Metabolites:
2-Acyl-sn-glycero-3-phosphoethanolamine (N-C12:0); 2-Acyl-sn-glycero-3-phosphoethanolamine (N-C14:0); 2-Acyl-sn-glycero-3-phosphoethanolamine (N-C14:1); 2-Acyl-sn-glycero-3-phosphoethanolamine (N-C16:0); 2-Acyl-sn-glycero-3-phosphoethanolamine (N-C16:1); 2-Acyl-sn-glycero-3-phosphoethanolamine (N-C18:0); 2-Acyl-sn-glycero-3-phosphoethanolamine (N-C18:1); 2-Acyl-sn-glycero-3-phosphoglycerol (n-C12:0); 2-Acyl-sn-glycero-3-phosphoglycerol (N-C14:0); 2-Acyl-sn-glycero-3-phosphoglycerol (N-C14:1); 2-Acyl-sn-glycero-3-phosphoglycerol (N-C16:0); 2-Acyl-sn-glycero-3-phosphoglycerol (N-C16:1); 2-Acyl-sn-glycero-3-phosphoglycerol (N-C18:0); 2-Acyl-sn-glycero-3-phosphoglycerol (N-C18:1); 2-dodecanoyl-sn-glycerol 3-phosphate; 2-hexadec-9-enoyl-sn-glycerol 3-phosphate; 2-hexadecanoyl-sn-glycerol 3-phosphate; 2-octadec-11-enoyl-sn-glycerol 3-phosphate; 2-octadecanoyl-sn-glycerol 3-phosphate; 2-tetradec-7-enoyl-sn-glycerol 3-phosphate; 2-tetradecanoyl-sn-glycerol 3-phosphate

Gene Ontology:
Process: establishment of localization; transmembrane transport; transport

References:
PMID 9278503, PMID 15919996, PMID 15661733, PMID 16738553, PMID 8300626

Protein: Lysophospholipid transporter lplT (lplT, b2835, UniProt P39196)